Curated chemical-gene interactions, Comparative Toxicogenomics Database
Organism: Homo sapiens

The compound results in decreased phosphorylation of protein:
- EGFR (PMID 16240219)

Interactions in context:
- the compound inhibits the reaction [CXCL8 protein results in increased cleavage of and results in increased secretion of AREG protein] (PMID 15300588)
- the compound inhibits the reaction [CXCL8 protein results in increased cleavage of and results in increased secretion of HBEGF protein] (PMID 15300588)
- the compound inhibits the reaction [CXCL8 protein results in increased cleavage of and results in increased secretion of TGFA protein] (PMID 15300588)
- the compound inhibits the reaction [CXCL8 protein results in increased phosphorylation of and results in increased activity of EGFR protein] (PMID 15300588)
- the compound inhibits the reaction [IL1B protein results in increased phosphorylation of and results in increased activity of EGFR protein] (PMID 15300588)

Compound: KB R7785 (MeSH C107086)
